Type: protein
Organism: Homo sapiens

Curated causal relations that act on it:
1. F12 (Coagulation factor XII) up-regulates the activity of [this protein] by cleavage.
  Evidence (PMID 8427954; Homo sapiens, blood plasma): Activation of factor XI in plasma is dependent on factor XII   Similar kinetics of factor XI cleavage are seen when 40 nmol/L factor XIIa (equal to 10% of factor XII activation) is added to factor XII-deficient plasma if an activating surface is provided.
2. SERPINC1 (Antithrombin-III) down-regulates the activity of [this protein] by cleavage.
  Evidence (PMID 31030036): Antithrombin (AT), a member of the serine protease inhibitor (SERPIN) superfamily, is a major circulating inhibitor of blood coagulation proteases such as factor (F) IIa (known as thrombin), FXa and, to a lesser extent, FIXa, FXIa and FXIIa. SERPINC1, which encodes AT in humans, is located on chromosome 1q25.1

Regulated entity: F11
Identifier: P03951
Protein name: Coagulation factor XI